History of the discovery of azulfidine, an oral SARS-CoV-2 RdRp covalent inhibitor
Advances in the effectiveness and safety of azvudine treatment: a comprehensive review. Jiayi Li, et al. Front Pharmacol. 2025;16(NA). PMC12062754, F2

History of the discovery of azulfidine, an oral SARS-CoV-2 RdRp covalent inhibitor. (A) Important milestones in the discovery of azivudine from NM-107 to the first-in-class dual HIV and SARS-CoV-2 inhibitor. (B) Advances in medicinal chemistry led to the discovery of the oral RdRp inhibitor azivudine. (C) Proposed mechanism of action of the prodrug azivudine against SARS-CoV-2. (D) Metabolic pathway of azulfidine. The SARS-CoV-2 RNA replication process is blocked by the active metabolite, azulfidine triphosphate, through the formation of covalent bonds. Created with BioRender software (https://app.biorender.com/)

Possible Homo sapiens genes, matched automatically to the figure's text: WAS, TIMP1, IRF1, SLC29A1, PTEN, PLXNB1, SELENOP, MMEL1
